Text mining of the figure suggests these Homo sapiens genes: AHR, BAX, BAD, PMAIP1, IL1A, LORICRIN, IL6, MT-CO2, TNF, ICAM1

Caption: Pathogenesis of inflammatory skin disease and aging by PM exposure and associated ROS signaling pathway. Atopic dermatitis: AD; aryl hydrocarbon receptor: AhR; BCL2-associated agonist of cell death: BAD; BCL2-associated X protein: BAX; cyclooxygenase 2: COX2; cytochrome P450: CYP; exogenous ROS: exROS; intercellular adhesion molecule 1: ICAM1; interleukin: IL; inducible nitric oxide synthase: iNOS; mitogen-activated protein kinase: MAPK; matrix metalloproteinase: MMP; NADPH oxidase: NOX; nuclear factor kappa B: NFκB; occludin: OLCN; particulate matter: PM; phorbol-12-myristate-13-acetate-induced protein 1: PMAIP1; reactive oxygen species: ROS; transepidermal water loss: TEWL; Toll-like receptor: TLR; tumor necrosis factor: TNFα. Created with BioRender.com. accessed on 20 September 2024
Paper: Particulate Matter-Induced Emerging Health Effects Associated with Oxidative Stress and Inflammation. Eun Yeong Lim, et al. Antioxidants (Basel). 2024 Oct;13(10). PMC11505051, F5
Pathway figure: Pathogenesis of inflammatory skin disease and aging by PM exposure and associated ROS signaling pathway
